# OSBPL3
Organism: Homo sapiens
Identifier: Q9H4L5
Protein name: Oxysterol-binding protein-related protein 3

Regulation collected from pathway and interaction resources:
- AR (Androgen receptor) regulates transcription of OSBPL3 [HTRIdb; PMID 20610535]
- E2F4 (Transcription factor E2F4) regulates transcription of OSBPL3 [HOCOMOCO, HTRIdb, PAZAR, DoRothEA confidence C; PMID 17531812]
- FOXP3 (Forkhead box protein P3) regulates transcription of OSBPL3 [HTRIdb; PMID 20554955]
- RUNX1 (Runt-related transcription factor 1) regulates transcription of OSBPL3 [ARACNe-GTEx, PAZAR, ReMap, DoRothEA confidence B; PMID 20019798]
- Binding partners, no direction known: VAPB [ELM, HINT; PMID 17804640, 23736259, 33961781, 35271311]; YWHAB [DOMINO, HINT, HPRD, IntAct, SPIKE; PMID 15324660, 17353931, 33961781, 35271311, 17145710]; YWHAG [DOMINO, HINT, HPRD, IntAct, SPIKE; PMID 15324660, 17353931, 33961781, 35271311, 36931259, 17145710]

Intercellular roles and location: intracellular, plasma membrane